S100A8 induction in macrophages
Functions of S100 Proteins. R. Donato, et al. Curr Mol Med. ;13(1):24-57. PMC3707951, F4

Schematic representation of S100A8 induction in macrophages. LPS from bacteria is recognized by the surface receptor TLR4, activating MyD88-dependent and independent pathways. IRAKs and TRAF6 are recruited to MyD88 and subsequently activates a complex of TAK1 and TABs resulting phosphorylation of IκB and nuclear translocation of NF-κB. Simultaneously, TAK1 activates MAP kinase cascades leading to activation of AP-1. For the MyD88-independent pathway, TLR4 translocates to the endosome together with TRAM. In addition, TLR3 in the endosome, recognizes viral dsRNA. TLR3 and TLR4 activate TRIF-dependent signaling and subsequently activate NF-κB and IRF3. TLR-3 and TLR-4 activation triggers S100A8 gene induction in macrophages, but requires other factors. Induction is a late event that relies on de novo synthesized proteins, particularly IL-10, and class II transcription factors e.g. C/EBPs. AP-1 and Stat-3 bind to the S100A8 promoter. S100A8 is considered a stress response gene, and intracellular ROS generation either via NOXs or mitochondria (Mt) may be essential for induction. Intracellular S100A8, together with S100A9, can interact with components of the cytoskeleton and may mediate their rearrangements and dynamics. S100A8 and S100A9 directly bind to components of the NOX complex and mediate its activity. On the other hand, S100A8 is a potent oxidant scavenger and oxidative modifications of S100A8 can change its functions. S100A8 is actively secreted via a non-classical pathway which requires a functional microtubule network to exert its extracellular functions.

Automatic matches of the figure's words to Homo sapiens gene names (unchecked): S100A8, TLR4, MYD88, TRAF6, TLR3, TRAF3, IRF3, EBP, STAT3
